MNXR182276: RXN-7763.c.metaexp.UDP_UTP

Reaction: UTP + phytyl phosphate = UDP + phytyl diphosphate
Mass and charge balanced.
Compounds:
- UTP (MNXM1101474; chebi:46398), C9H11N2O15P3, charge -4, SMILES O=C1C=CN([C@@H]2O[C@H](COP(=O)([O-])OP(=O)([O-])OP(=O)([O-])[O-])[C@@H](O)[C@H]2O)C(=O)N1
- phytyl phosphate (MNXM12689; chebi:75483), C20H39O4P, charge -2, SMILES C/C(=C\COP(=O)([O-])[O-])CCC[C@H](C)CCC[C@H](C)CCCC(C)C
- UDP (MNXM1102128; chebi:58223), C9H11N2O12P2, charge -3, SMILES O=C1C=CN([C@@H]2O[C@H](COP(=O)([O-])OP(=O)([O-])[O-])[C@@H](O)[C@H]2O)C(=O)N1
- phytyl diphosphate (MNXM741281; chebi:75434), C20H39O7P2, charge -3, SMILES C/C(=C\COP(=O)([O-])OP(=O)([O-])[O-])CCC[C@H](C)CCC[C@H](C)CCCC(C)C
EC numbers: 2.7.4.-

The same reaction in each source database:
- ModelSEED rxn37302 (RXN-7763.c.metaexp.UDP_UTP): UTP + H+ + phytolmonophosphate = UDP + Phytyl diphosphate
- ModelSEED rxn37312 (RXN-7763.d.metaexp.UDP_UTP): UTP + H+ + phytolmonophosphate = UDP + Phytyl diphosphate
- ModelSEED rxn37322 (RXN-7763.e.metaexp.UDP_UTP): UTP + H+ + phytolmonophosphate = UDP + Phytyl diphosphate
